Organism: Pseudarthrobacter chlorophenolicus (strain ATCC 700700 / DSM 12829 / CIP 107037 / JCM 12360 / KCTC 9906 / NCIMB 13794 / A6) (Arthrobacter chlorophenolicus)

Sub-pathway: N-acetyl-alpha-D-glucosamine 1-phosphate from alpha-D-glucosamine 6-phosphate (route II)
Step 2 of 2: Bifunctional protein GlmU, gene glmU (Achl_1287), UniProt B8HFD9, EC 2.7.7.23, 2.3.1.157
  alpha-D-glucosamine 1-phosphate + acetyl-CoA = N-acetyl-alpha-D-glucosamine 1-phosphate + CoA + H(+) [RHEA:13725]
  N-acetyl-alpha-D-glucosamine 1-phosphate + UTP + H(+) = UDP-N-acetyl-alpha-D-glucosamine + diphosphate [RHEA:13509]
  Cofactors: Mg(2+)
  Location: Cytoplasm
  Function: Catalyzes the last two sequential reactions in the de novo biosynthetic pathway for UDP-N-acetylglucosamine (UDP-GlcNAc). The C-terminal domain catalyzes the transfer of acetyl group from acetyl coenzyme A to glucosamine-1-phosphate (GlcN-1-P) to produce N-acetylglucosamine-1-phosphate (GlcNAc-1-P), which is converted into UDP-GlcNAc by the transfer of uridine 5-monophosphate (from uridine 5-triphosphate), a reaction catalyzed by the N-terminal domain.
  Evidence for the pathway: by sequence model

Sub-pathway: UDP-N-acetyl-alpha-D-glucosamine from N-acetyl-alpha-D-glucosamine 1-phosphate
Step 1 of 1: Bifunctional protein GlmU, gene glmU (Achl_1287), UniProt B8HFD9, EC 2.7.7.23, 2.3.1.157
  alpha-D-glucosamine 1-phosphate + acetyl-CoA = N-acetyl-alpha-D-glucosamine 1-phosphate + CoA + H(+) [RHEA:13725]
  N-acetyl-alpha-D-glucosamine 1-phosphate + UTP + H(+) = UDP-N-acetyl-alpha-D-glucosamine + diphosphate [RHEA:13509]
  Cofactors: Mg(2+)
  Location: Cytoplasm
  Function: Catalyzes the last two sequential reactions in the de novo biosynthetic pathway for UDP-N-acetylglucosamine (UDP-GlcNAc). The C-terminal domain catalyzes the transfer of acetyl group from acetyl coenzyme A to glucosamine-1-phosphate (GlcN-1-P) to produce N-acetylglucosamine-1-phosphate (GlcNAc-1-P), which is converted into UDP-GlcNAc by the transfer of uridine 5-monophosphate (from uridine 5-triphosphate), a reaction catalyzed by the N-terminal domain.
  Evidence for the pathway: by sequence model

Pathway: UDP-N-acetyl-alpha-D-glucosamine biosynthesis (nucleotide-sugar biosynthesis) in Pseudarthrobacter chlorophenolicus (strain ATCC 700700 / DSM 12829 / CIP 107037 / JCM 12360 / KCTC 9906 / NCIMB 13794 / A6) (Arthrobacter chlorophenolicus).
